Curated chemical-gene interactions, Comparative Toxicogenomics Database
Organism: Homo sapiens

Effects on cell and tissue processes:
- [shuanghuang shengbai affects fatty acid metabolic process] which affects the abundance of the compound, in Lung, Cell Line, Tumor, Serum (PMID 36933457)

Compound: margaric acid (MeSH C013102)
